Enzyme: HIV-2 retropepsin
EC 3.4.23.47
Class: Hydrolases > Acting on peptide bonds (peptidases) > Aspartic endopeptidases

[Reaction]
Endopeptidase for which the P1 residue is preferably hydrophobic

[Comment]
In peptidase family A2. Responsible for the post-translational processing of the human immunodeficiency virus polyprotein.

[Orthologs]
HIV protease (PR, K22599)

[History]
EC 3.4.23.47 created 2003

[References]
Tozser J et al. Comparison of the HIV-1 and HIV-2 proteinases using oligopeptide substrates representing cleavage sites in Gag and Gag-Pol polyproteins. FEBS Lett 281:77-80 (1991) PMID:2015912
Chen Z et al. Crystal structure at 1.9-A resolution of human immunodeficiency virus (HIV) II protease complexed with L-735,524, an orally bioavailable inhibitor of the HIV proteases. J Biol Chem 269:26344-8 (1994) PMID:7929352
